OptFlux repository model iBif452: TIGRFAM
Organism: an organism that the file does not name
6 reactions and 5 genes.

- 2-Oxoglutarate_C5H6O5 + N-Succinyl-LL-2,6-diaminoheptanedioate_C11H18N2O7 <-> L-Glutamate_C5H9NO4 + N-Succinyl-2-L-amino-6-oxoheptanedioate_C11H15NO8 in the cytosol. succinyldiaminopimelate transaminase (EC 2.6.1.17), encoded by BIFADO_00544.
- ATP_C10H16N5O13P3 + CMP_C9H14N3O8P <-> ADP_C10H15N5O10P2 + CDP_C9H15N3O11P2 in the cytosol. cytidylate kinase (CMP) (EC 2.7.4.14), encoded by BIFADO_01183.
- ATP_C10H16N5O13P3 + dCMP_C9H14N3O7P <-> ADP_C10H15N5O10P2 + dCDP_C9H15N3O10P2 in the cytosol. cytidylate kinase (dCMP) (EC 2.7.4.14), encoded by BIFADO_01183.
- ATP_C10H16N5O13P3 + UMP_C9H13N2O9P <-> ADP_C10H15N5O10P2 + UDP_C9H14N2O12P2 in the cytosol. UMP kinase (EC 2.7.4.14, 2.7.4.22), encoded by BIFADO_01183 or BIFADO_01217.
- H+ + 2-Methyl-4-amino-5-hydroxymethylpyrimidine diphosphate_C6H11N3O7P2 + 4-Methyl-5-(2-phosphoethyl)-thiazole_C6H10NO4PS -> Diphosphate_H4O7P2 + Thiamin monophosphate_C12H17N4O4PS in the cytosol. thiamine-phosphate diphosphorylase (EC 2.5.1.3), encoded by BIFADO_02277.
- ATP_C10H16N5O13P3 + Glycine_C2H5NO2 + gamma-L-Glutamyl-L-cysteine_C8H13N2O5S -> ADP_C10H15N5O10P2 + H+ + Phosphate_H3O4P + Reduced glutathione_C10H17N3O6S in the cytosol. glutathione synthetase (EC 6.3.2.3), encoded by BIFADO_01881.

Genes: BIFADO_00544, BIFADO_01183, BIFADO_01217, BIFADO_02277, BIFADO_01881